Cell cycle

Organism: Oryza sativa
Source: Plant Reactome R-OSA-9640670; GO: cell cycle (GO:0007049)

Parent pathway: Cellular processes
Contains the pathways:
- Mitosis

Participating genes (sub-pathways included) (124): CDC6, CDKA-1, CDKA-2, CDKD-1, CYCD2-1, CYCD3-2, CYCD4-1, CYCD4-2, CYCH1-1, E2Fe, FEN1A, Helicase, KRP1, KRP2, KRP3, KRP4, KRP5, KRP6, LOC4325052, LOC4330068, LOC4330674, LOC4331059, LOC4331062, LOC4331236, LOC4331489, LOC4331648, LOC4333679, LOC4334389, LOC4334546, LOC4335111, LOC4337776, LOC4339981, LOC4340258, LOC4340638, LOC4342990, LOC4344230, LOC4346176, LOC4347791, LOC4348723, LOC4348965, LOC4349656, LOC4349968, LOC4350648, LOC4351098, LOC4351377, LOC4351872, LOC9267485, LOC9269718, LOC9272109, LOC9272231, MCM2, MCM3, MCM4, MCM5, MCM7, ORC1, ORC2, ORC3, ORC4, ORC5, ORC6, Os01g0204000, Os01g0248600, Os01g0678700, Os01g0868300, Os02T0739700, Os02g0511900, Os02g0511901, Os02g0537500, Os02g0805200, Os03T0812000, Os03g0304400, Os04g0112200, Os04g0185100, Os04g0416100, Os04g0588200, Os05T0219800, Os05g0143400, Os05g0160800, Os05g0235800, Os05g0358200, Os05g0453900, Os07T0406800, Os07T0669000, Os07g0406800, Os08g0274700, Os08g0466050, Os09g0520100, Os09g0539400, Os10T0489200, Os10g0489200, Os10g0489900, Os11T0180600, Os11T0672700, Os11g0128400, Os11g0191300, Os12g0124700, Os12g0158800, Os12g0242900, PCNA, POLA1, POLA2, POLA4, POLD1, POLD2, RBR1, RBR2, RFC1, RFC2, RFC3, RFC4, RFC5, RNR, RNRL2, RNRS2, RPA1B, RPA1C, RPA2, RPA2A, RPA2C, RPA3, SLD5, TOP3A, dUTPase